Organism: Psychrobacter sp. (strain PRwf-1)

Sub-pathway: chorismate from D-erythrose 4-phosphate and phosphoenolpyruvate
Step 5 of 7: Shikimate kinase, gene aroK (PsycPRwf_0400), UniProt A5WCG4, EC 2.7.1.71
  shikimate + ATP = 3-phosphoshikimate + ADP + H(+) [RHEA:13121]
  Cofactors: Mg(2+)
  Location: Cytoplasm
  Function: Catalyzes the specific phosphorylation of the 3-hydroxyl group of shikimic acid using ATP as a cosubstrate.
  Evidence for the pathway: by sequence model
Step 7 of 7: Chorismate synthase, gene aroC (PsycPRwf_0929), UniProt A5WDY8, EC 4.2.3.5
  5-O-(1-carboxyvinyl)-3-phosphoshikimate = chorismate + phosphate [RHEA:21020]
  Cofactors: FMNH2
  Function: Catalyzes the anti-1,4-elimination of the C-3 phosphate and the C-6 proR hydrogen from 5-enolpyruvylshikimate-3-phosphate (EPSP) to yield chorismate, which is the branch point compound that serves as the starting substrate for the three terminal pathways of aromatic amino acid biosynthesis. This reaction introduces a second double bond into the aromatic ring system.
  Evidence for the pathway: by sequence model

Pathway: chorismate biosynthesis (metabolic intermediate biosynthesis) in Psychrobacter sp. (strain PRwf-1).
